MNXR202441: reaction in the MetaNetX namespace

Reaction: L-aspartate (MNXM1364497) [side 1] + L-tyrosine (MNXM76) [side 2] = L-aspartate (MNXM1364497) [side 2] + L-tyrosine (MNXM76) [side 1]
Mass and charge balanced. Transport between compartments.
Compounds:
- L-aspartate (MNXM1364497; chebi:29991), C4H6NO4, charge -1, SMILES [NH3+][C@@H](CC(=O)[O-])C(=O)[O-]
- L-tyrosine (MNXM76; chebi:58315), C9H11NO3, charge 0, SMILES [NH3+][C@@H](CC1=CC=C(O)C=C1)C(=O)[O-]

The same reaction in each source database:
- Rhea 76331: L-tyrosine(out) + L-aspartate(in) = L-tyrosine(in) + L-aspartate(out)
